Pathway: glycogen biosynthesis
Organism: Francisella tularensis subsp. holarctica (strain OSU18)

Class: Glycan biosynthesis

Member: Glycogen synthase, gene glgA (FTH_0484), UniProt Q0BN64, EC 2.4.1.21
  [(1->4)-alpha-D-glucosyl](n) + ADP-alpha-D-glucose = [(1->4)-alpha-D-glucosyl](n+1) + ADP + H(+) [RHEA:18189]
  Function: Synthesizes alpha-1,4-glucan chains using ADP-glucose.
  Evidence for the pathway: by sequence model
Member: 1,4-alpha-glucan branching enzyme GlgB, gene glgB (FTH_0481), UniProt Q0BN67, EC 2.4.1.18
  Transfers a segment of a (1->4)-alpha-D-glucan chain to a primary hydroxy group in a similar glucan chain.
  Function: Catalyzes the formation of the alpha-1,6-glucosidic linkages in glycogen by scission of a 1,4-alpha-linked oligosaccharide from growing alpha-1,4-glucan chains and the subsequent attachment of the oligosaccharide to the alpha-1,6 position.
  Evidence for the pathway: by sequence model
Member: Glucose-1-phosphate adenylyltransferase, gene glgC (FTH_0483), UniProt Q0BN65, EC 2.7.7.27
  alpha-D-glucose 1-phosphate + ATP + H(+) = ADP-alpha-D-glucose + diphosphate [RHEA:12120]
  Function: Involved in the biosynthesis of ADP-glucose, a building block required for the elongation reactions to produce glycogen. Catalyzes the reaction between ATP and alpha-D-glucose 1-phosphate (G1P) to produce pyrophosphate and ADP-Glc.
  Evidence for the pathway: by sequence model
